Curated chemical-gene interactions, Comparative Toxicogenomics Database
Organism: Rattus norvegicus

Interactions in context:
- the compound inhibits the reaction [Streptozocin results in increased expression of and results in increased secretion of CCL2 protein] (PMID 27664441)
- the compound inhibits the reaction [Streptozocin results in increased expression of and results in increased secretion of HSPA5 protein] (PMID 27664441)
- the compound inhibits the reaction [Streptozocin results in increased expression of ICAM1 protein] (PMID 27664441)
- the compound inhibits the reaction [Streptozocin results in increased expression of and results in increased secretion of IL6 protein] (PMID 27664441)
- the compound inhibits the reaction [Streptozocin results in increased expression of and results in increased secretion of XBP1 protein alternative form] (PMID 27664441)

Effects on cell and tissue processes:
- the compound inhibits the reaction [Streptozocin results in increased positive regulation of cytokine production involved in inflammatory response], in Serum (PMID 27664441)

Compound: moutan cortex (MeSH C038881)
